GPX2 (Homo sapiens): relations recorded in Recon X
Pathway Commons derived these pairs by rule from the database's reactions. Any PMIDs belong to those reactions, and may not test the pair.

GPX2 catalyses a step that follows the step catalysed by ADH1A [PMID 4436331, 8460164, 15802613, 17015272, 17015273]; ADH1B [PMID 4436331, 8460164, 15802613, 17015272, 17015273]; ADH1C [PMID 4436331, 8460164, 15802613, 17015272, 17015273]; ADH4 [PMID 4436331, 8460164, 15802613, 17015272, 17015273]; ADH5 [PMID 4436331, 8460164, 15802613, 17015272, 17015273]; ADH6 [PMID 4436331, 8460164, 15802613, 17015272, 17015273]; ADH7 [PMID 4436331, 8460164, 15802613, 17015272, 17015273]; AOC1 [PMID 2051998, 3111885, 8144586, 8428933, 8920635, 9119395 and 12 more]; AOC2 [PMID 4156831, 8255365, 8428933, 8920635, 9653080, 9924972 and 10 more]; AOC3 [PMID 2051998, 3111885, 4156831, 7040832, 8255365, 8428933 and 22 more]; AOX1 [PMID 43154, 807573, 3457020, 6380540, 8428933, 11050152 and 10 more]; DHFR [PMID 11569919, 15802613, 16143537, 17015272, 17015273]; DUOX1 [PMID 8428933, 15677770, 15802613, 15972824, 17015272, 17015273]; DUOX2 [PMID 8428933, 15677770, 15802613, 15972824, 17015272, 17015273]; ENTPD1 [PMID 31912, 237878, 4380255, 8981046, 9621574, 10781871 and 4 more]; ENTPD2 [PMID 31912, 237878, 4380255, 8981046, 9621574, 10781871 and 4 more]; ENTPD3 [PMID 31912, 237878, 4380255, 8981046, 9621574, 10781871 and 4 more]; ENTPD8 [PMID 31912, 237878, 4380255, 8981046, 9621574, 10781871 and 4 more]; ESD [PMID 4436331, 8428933, 8460164, 15802613, 17015272, 17015273]; GSS [PMID 807573, 2501828, 3457020, 6816802, 7646467, 8428933 and 10 more]; HAGH [PMID 8428933, 8550579, 15117945, 15802613, 17015272, 17015273]; HMGCS1 [PMID 1643670, 8343533, 15802613, 16087479, 16756494, 17015272 and 2 more]; HMGCS2 [PMID 1643670, 8343533, 15802613, 16087479, 16756494, 17015272 and 2 more]; MAOA [PMID 807573, 2764901, 3457020, 3996536, 4156831, 4398930 and 22 more]; MAOB [PMID 807573, 3457020, 3996536, 4016087, 4156831, 6788990 and 19 more].
GPX2 catalyses a step that follows the step catalysed by MECR [PMID 9639574, 15802613, 15845418, 16600197, 17015272, 17015273]; NME1 [PMID 1968061, 3511062, 15802613, 17015272, 17015273]; NME1-NME2 [PMID 1968061, 3511062, 15802613, 17015272, 17015273]; NME2 [PMID 1968061, 3511062, 15802613, 17015272, 17015273]; NME3 [PMID 1968061, 3511062, 15802613, 17015272, 17015273]; NME4 [PMID 1968061, 3511062, 15802613, 17015272, 17015273]; NME5 [PMID 1968061, 3511062, 15802613, 17015272, 17015273]; NME6 [PMID 1968061, 3511062, 15802613, 17015272, 17015273]; NME7 [PMID 1968061, 3511062, 15802613, 17015272, 17015273]; PECR [PMID 9639574, 15802613, 15845418, 16600197, 17015272, 17015273]; PKLR [PMID 1968061, 3511062, 15802613, 17015272, 17015273]; PKM [PMID 1968061, 3511062, 15802613, 17015272, 17015273]; PNPO [PMID 807573, 3457020, 6380540, 8428933, 12824491, 15182361 and 7 more]; PRDX6 [PMID 9164836, 9665099, 10600166, 10753880, 11013238, 15802613 and 2 more]; SLC7A9 [PMID 11076394, 11076396, 14579113, 15802613, 17015272, 17015273]; SOD1 [PMID 807573, 1332049, 1904126, 2853161, 3457020, 3532102 and 14 more].
GPX2 catalyses a step that precedes the step catalysed by ABTB2 [PMID 1657986, 12054464, 15802613, 17015272, 17015273]; ADH1A [PMID 4436331, 8460164, 15802613, 17015272, 17015273]; ADH1B [PMID 4436331, 8460164, 15802613, 17015272, 17015273]; ADH1C [PMID 4436331, 8460164, 15802613, 17015272, 17015273]; ADH4 [PMID 4436331, 8460164, 15802613, 17015272, 17015273]; ADH5 [PMID 4436331, 8460164, 15802613, 17015272, 17015273]; ADH6 [PMID 4436331, 8460164, 15802613, 17015272, 17015273]; ADH7 [PMID 4436331, 8460164, 15802613, 17015272, 17015273]; CAT [PMID 1657986, 12054464, 15802613, 17015272, 17015273]; DHFR [PMID 11569919, 15802613, 16143537, 17015272, 17015273]; ENTPD1 [PMID 31912, 237878, 4380255, 8981046, 9621574, 10781871 and 4 more]; ENTPD2 [PMID 31912, 237878, 4380255, 8981046, 9621574, 10781871 and 4 more]; ENTPD3 [PMID 31912, 237878, 4380255, 8981046, 9621574, 10781871 and 4 more]; ENTPD8 [PMID 31912, 237878, 4380255, 8981046, 9621574, 10781871 and 4 more]; EPX [PMID 10464338, 15802613, 17015272, 17015273]; ESD [PMID 4436331, 8460164, 15802613, 17015272, 17015273]; GGT1 [PMID 15469854, 15802613, 17015272, 17015273]; GLO1 [PMID 7684374, 8449929, 15802613, 17015272, 17015273]; GSR [PMID 807573, 923580, 947404, 2501828, 3457020, 4448168 and 13 more]; HMGCS1 [PMID 1643670, 8343533, 15802613, 16087479, 16756494, 17015272 and 2 more]; HMGCS2 [PMID 1643670, 8343533, 15802613, 16087479, 16756494, 17015272 and 2 more]; MECR [PMID 9639574, 15802613, 15845418, 16600197, 17015272, 17015273]; NME1 [PMID 1968061, 3511062, 15802613, 17015272, 17015273]; NME1-NME2 [PMID 1968061, 3511062, 15802613, 17015272, 17015273]; NME2 [PMID 1968061, 3511062, 15802613, 17015272, 17015273].
GPX2 catalyses a step that precedes the step catalysed by NME3 [PMID 1968061, 3511062, 15802613, 17015272, 17015273]; NME4 [PMID 1968061, 3511062, 15802613, 17015272, 17015273]; NME5 [PMID 1968061, 3511062, 15802613, 17015272, 17015273]; NME6 [PMID 1968061, 3511062, 15802613, 17015272, 17015273]; NME7 [PMID 1968061, 3511062, 15802613, 17015272, 17015273]; PECR [PMID 9639574, 15802613, 15845418, 16600197, 17015272, 17015273]; PKLR [PMID 1968061, 3511062, 15802613, 17015272, 17015273]; PKM [PMID 1968061, 3511062, 15802613, 17015272, 17015273]; PNPO [PMID 6380540, 15182361, 15802613, 17015272, 17015273]; PRDX6 [PMID 9164836, 9665099, 10600166, 10753880, 11013238, 15802613 and 2 more]; SLC7A9 [PMID 11076394, 11076396, 14579113, 15802613, 17015272, 17015273].
GPX2 controls consumption of glutathionate(1-) [PMID 807573, 2501828, 3457020, 6816802, 8428933, 10549853 and 8 more]; glutathione disulfide(2-) [PMID 15802613, 17015272, 17015273]; hydrogen peroxide [PMID 807573, 3457020, 8428933, 15802613, 16401067, 17015272 and 4 more].
GPX2 controls production of glutathionate(1-) [PMID 15802613, 17015272, 17015273]; glutathione disulfide(2-) [PMID 807573, 2501828, 3457020, 6816802, 8428933, 10549853 and 8 more]; hydrogen peroxide [PMID 15802613, 17015272, 17015273].